Pathway figure: G2/M checkpoint signaling pathway
Paper: Restored replication fork stabilization, a mechanism of PARP inhibitor resistance, can be overcome by cell cycle checkpoint inhibition. Brittany Haynes, et al. Cancer Treat Rev. ;71:1-7. PMC7429716, F1
Possible Homo sapiens genes, matched automatically to the figure's text: ATR, CDC25A, WEE1, CDC25C, CDK2, CDK1

Caption: G2/M checkpoint signaling pathway. ATR (ataxia telangiectasia and Rad3-related) is activated by single stranded DNA damages or replication stress and phosphorylates CHK1. Upon phosphorylation, CHK1 is activated and subsequently activates WEE1 via phosphorylation. Simultaneously, CHK1 phosphorylates and inactivates the CDC25A and CDC25C phosphatases. Activated WEE1 then phosphorylates CDK1 and CDK2 to promote G1/S and G2/M cell cycle arrest.
